# 1,4-dihydroxy-2-naphthoyl-CoA hydrolase
KEGG ortholog K19222
Symbol: menI, DHNAT
EC: 3.1.2.28

[Reactions catalysed]
1,4-Dihydroxy-2-naphthoyl-CoA + H2O <=> 1,4-Dihydroxy-2-naphthoate + CoA (R07262)

[Pathways]
Ubiquinone and other terpenoid-quinone biosynthesis (map00130)
Metabolic pathways (map01100)
Biosynthesis of secondary metabolites (map01110)
Biosynthesis of cofactors (map01240)

[Modules]
Menaquinone biosynthesis, chorismate (+ polyprenyl-PP) => menaquinol (M00116)
Phylloquinone biosynthesis, chorismate (+ phytyl-PP) => phylloquinol (M00932)

[Functional classification]
Enzymes > 3. Hydrolases > 3.1  Acting on ester bonds > 3.1.2  Thioester hydrolases > 3.1.2.28  1,4-dihydroxy-2-naphthoyl-CoA hydrolase

[Genes in model organisms]
Arabidopsis thaliana (thale cress): DHNAT1, DHNAT2
Escherichia coli K-12 MG1655: menI
Bacillus subtilis subsp. subtilis 168: yuxO
Oryza sativa japonica (Japanese rice): 4333780, 4337746
Mycobacterium tuberculosis H37Rv: Rv1847
Pseudomonas aeruginosa PAO1: PA1618

[Cross-references]
COG: COG2050
GO: 0061522

[References]
Latham JA et al. Divergence of substrate specificity and function in the Escherichia coli hotdog-fold thioesterase paralogs YdiI and YbdB. Biochemistry 53:4775-87 (2014) doi:10.1021/bi500333m
Widhalm JR et al. Phylloquinone (vitamin K(1) ) biosynthesis in plants: two peroxisomal thioesterases of Lactobacillales origin hydrolyze 1,4-dihydroxy-2-naphthoyl-CoA. Plant J 71:205-15 (2012) doi:10.1111/j.1365-313X.2012.04972.x
